Cell signaling pathway activity upon the different genetic alterations studied in this manuscript
RhoGEF2 overexpression induces cell competition dependent on Ptp10D, Crumbs and the Hippo signaling pathway. Natasha Fahey-Lozano, et al. J Cell Sci. 2025 Oct 1;138(19). PMC12579956, F8

Summary of cell signaling pathway activity upon the different genetic alterations studied in this manuscript. Green arrows indicate upregulation, red arrows indicate downregulation, grey horizontal line indicate no change observed or not investigated. A red clone outline signifies that this clone becomes a loser clone when surrounded by wild-type cells. A green clone outline indicates that these clones survive and grow bigger, a brown line indicates that no clone size change is observed. Clone sizes are shown to represent relative sizes for each condition. scrib−/− clones are eliminated by cell competition through upregulation of JNK, which is acting through its pro-apoptotic role since EGFR-Ras signaling is blocked by Ptp10D. F-actin is upregulated and so is Hippo pathway signaling. Upon Ptp10D knockdown, EGFR-Ras signaling is upregulated and acts synergistically with JNK resulting in F-actin hyperaccumulation and a reduction of Hippo pathway signaling (Yamamoto et al., 2017). Moderate RhoGEF2 overexpression clones show elevated active Caspase-3 but are not reduced in size, and show elevated F-actin accumulation, but JNK, EGFR-Ras and Hippo signaling are not affected. Upon Ptp10D knockdown, the Hippo pathway is downregulated, and the EGFR-Ras is slightly downregulated. Given that Hippo signaling is decreased without elevated EGFR-Ras signaling upon Ptp10D knockdown, this indicates that Ptp10D knockdown may be inhibiting the Hippo pathway more directly in moderate RhoGEF2 overexpressing clones to result in increased clone survival. High RhoGEF2 overexpression clones show F-actin accumulation and reduced EGFR-Ras signaling and are eliminated through a JNK dependent mechanism and Hippo upregulation. Upon crb loss, JNK signaling, Hippo signaling and F-actin accumulation are reduced, and EGFR-Ras signaling is upregulated
